Curated chemical-gene interactions, Comparative Toxicogenomics Database
Organism: Drosophila melanogaster

Interactions in context:
- the compound inhibits the reaction [avermectin results in increased expression of ABCB1 protein] (PMID 23523950)

Compound: pyrrolidine dithiocarbamic acid (MeSH C020972)
